ATXN2L (Homo sapiens): relations recorded in Comparative Toxicogenomics Database
Gene-to-gene relations here were derived automatically, often by joining two papers through a shared chemical. They need not mean that one gene acts on the other.

ATXN2L has its expression controlled by FGF2 [PMID 37664457]; NOG [PMID 27188386].
ATXN2L has its state changed by OGA.
ATXN2L is affected by (-)-epigallocatechin 3-gallate [PMID 22079256]; 2,3,7,8-tetrachlorodibenzodioxine [PMID 29704546]; Arsenic [PMID 32525701]; CH-223191 [PMID 29704546]; FR900359 [PMID 37730182]; N(alpha)-methyl-L-tryptophan [PMID 31054353]; Resveratrol [PMID 23557933]; acrolein [PMID 32845096]; aflatoxin B1 [PMID 27153756]; bisphenol A [PMID 25181051, 29165653, 30903817, 33670352, 35192832, 37567409]; cadmium atom [PMID 35301059, 37325564]; caffeine [PMID 35688186]; carmustine [PMID 15980968]; cisplatin [PMID 27594783]; copper(II) sulfate [PMID 19549813]; coumarin [PMID 35688186]; cyclosporin A [PMID 25562108]; dicrotophos [PMID 28302478]; dorsomorphin [PMID 27188386]; enzyme inhibitor [PMID 23301498]; genistein [PMID 16705744]; gold molecular entity [PMID 34973136]; ivermectin [PMID 32959892]; menadione [PMID 20044591]; methylmercury chloride [PMID 28001369].
ATXN2L is affected by ozone [PMID 32845096, 35430440]; p-chloromercuribenzoic acid [PMID 27188386]; paracetamol [PMID 29067470, 33387578]; potassium chromate [PMID 22079256]; ribonucleotide; silicon dioxide [PMID 25895662]; sodium arsenite [PMID 30528433]; sunitinib [PMID 31533062]; trichostatin A [PMID 28542535]; urethane [PMID 28818685]; valproic acid [PMID 29154799].